NOC2L: pathway-derived functional interactions
Reactome functional interaction network. Organism: Homo sapiens.

- NOC2L inhibits (-) and is acted on by [activation, inhibition] EP300.
- NOC2L is acted on by [activation, same complex] TP63.
- NOC2L is functionally linked, without direction, to [same complex, shared input] AURKB, TP53.